Organism: Homo sapiens
Source: CollecTRI2
Regulator class: DNA-binding transcription factor
Content: signed links from curated resources and from text mining of abstracts (ExTRI2); counts in brackets are statements of an increase or a decrease

Repressed targets (3):
- CDKN2D (cyclin dependent kinase inhibitor 2D): ExTRI2; PMID 20808772
- PTEN (phosphatase and tensin homolog): ExTRI2; PMID 31114246
- CDKN2A (cyclin dependent kinase inhibitor 2A): ExTRI2, NTNU Curated (0 up, 2 down); PMID 20808772

Targets with no sign in the literature, given a negative sign by the database's default rules (2):
- IMMP2L (inner mitochondrial membrane peptidase subunit 2): ExTRI2; PMID 24518835
- DOCK4 (dedicator of cytokinesis 4): ExTRI2; PMID 24518835

Regulator: ZNF277 (zinc finger protein 277)
